JP4-039
Mus musculus, Comparative Toxicogenomics Database, MeSH C544775

Effects on cell and tissue processes:
- JP4-039 inhibits the reaction [tert-Butylhydroperoxide results in increased necrotic cell death], in NIH 3T3 Cells (PMID 28975372)
